Organism: Rhodopseudomonas palustris (strain BisA53)

Sub-pathway: L-tryptophan from chorismate
Step 2 of 5: Anthranilate phosphoribosyltransferase, gene trpD (RPE_2591), UniProt Q07NF5, EC 2.4.2.18
  N-(5-phospho-beta-D-ribosyl)anthranilate + diphosphate = 5-phospho-alpha-D-ribose 1-diphosphate + anthranilate [RHEA:11768]
  Cofactors: Mg(2+)
  Function: Catalyzes the transfer of the phosphoribosyl group of 5-phosphorylribose-1-pyrophosphate (PRPP) to anthranilate to yield N-(5'-phosphoribosyl)-anthranilate (PRA).
  Evidence for the pathway: by sequence model
Step 3 of 5: N-(5'-phosphoribosyl)anthranilate isomerase, gene trpF (RPE_0453), UniProt Q07UH2, EC 5.3.1.24
  N-(5-phospho-beta-D-ribosyl)anthranilate = 1-(2-carboxyphenylamino)-1-deoxy-D-ribulose 5-phosphate [RHEA:21540]
  Evidence for the pathway: by sequence model
Step 4 of 5: Indole-3-glycerol phosphate synthase, gene trpC (RPE_2590), UniProt Q07NF6, EC 4.1.1.48
  1-(2-carboxyphenylamino)-1-deoxy-D-ribulose 5-phosphate + H(+) = (1S,2R)-1-C-(indol-3-yl)glycerol 3-phosphate + CO2 + H2O [RHEA:23476]
  Evidence for the pathway: by sequence model
Step 5 of 5: Tryptophan synthase alpha chain, gene trpA (RPE_0455), UniProt Q07UH0, EC 4.2.1.20
  (1S,2R)-1-C-(indol-3-yl)glycerol 3-phosphate + L-serine = D-glyceraldehyde 3-phosphate + L-tryptophan + H2O [RHEA:10532]
  Evidence for the pathway: by sequence model
Step 5 of 5: Tryptophan synthase beta chain, gene trpB (RPE_0454), UniProt Q07UH1, EC 4.2.1.20
  (1S,2R)-1-C-(indol-3-yl)glycerol 3-phosphate + L-serine = D-glyceraldehyde 3-phosphate + L-tryptophan + H2O [RHEA:10532]
  Cofactors: pyridoxal 5'-phosphate
  Function: The beta subunit is responsible for the synthesis of L-tryptophan from indole and L-serine.
  Evidence for the pathway: by sequence model

Pathway: L-tryptophan biosynthesis (amino-acid biosynthesis) in Rhodopseudomonas palustris (strain BisA53).
